Pathways of HIF-1A and its target genes involved in retinal neuroprotection
Hypoxia-Inducible Factor-1α Target Genes Contribute to Retinal Neuroprotection. Lin Cheng, et al. Front Cell Neurosci. 2017;11:20. PMC5326762, F2

Pathways of HIF-1α and its target genes involved in retinal neuroprotection. The upper panel in yellow background is the schematic representation of HIF-1α degradation under normoxia. Note that the undegraded HIF-1α binds with HIF-1β to form the HIF-1α/β complex. The complex binds to HIF-responsive elements (HREs) in promoters that contain the sequence motif 5′-NCGTG-3′ and triggers transcription of more than 100 downstream genes. VHL: von Hippel–Lindau tumor suppressor protein (E3 ubiquitin protein ligase). The lower panel in pale blue color represents the HIF-1α target genes and their acting pathways involved in retinal neuroprotection under hypoxia. Note that five main cellular signaling pathways mediating the effect of neuroprotection are highlighted. Firstly, EPO binds to EPO-R to promote ERK-1/2 signaling, and then activate the Akt pathway, resulting in cell proliferation, anti-apoptosis, anti-inflammation, and angiogenesis. Also, it can maintain mitochondrial membrane potential to prevent mitochondrial alteration. In particular, EPO can be pumped outside the cytoplasm, which leads to the autocrine and paracrine effects that further exert retinal neuroprotection. Secondly, VEGF, which binds to VEGF-R, can achieve the same effects as EPO through activating ERK-1/2 signaling. Simultaneously, it enhances the MEK-1/2 pathway, promoting angiogenesis and inhibiting caspase-3 to constrain cell death. Thirdly, the secreted multifunctional peptide ADM mainly plays roles in vasomotor regulation, and acts together with VEGF to promote angiogenesis. Fourthly, Glut-1 transports glucose to the cytoplasm, allowing normal metabolic activity. Fifthly, HO-1 is degraded by ARE/EpRE elements. While under hypoxia, HO-1 blunts reactive oxygen species (ROS) production and the toxic effect on mitochondria. More importantly, HO-1 retards retinal injury through the IRS1/PI3K/Akt2 and Keap1/Nrf2 pathways, which further activate mTOR, upregulate anti-apoptotic proteins, and eliminate ROS.

Candidate Homo sapiens genes, from OCR of the figure and alias matching: VHL, IRS1, PBK, AKT2, KEAP1, EPO, ADM
Candidate Mus musculus genes, from OCR of the figure and alias matching: Vhl, Hif1a, Irs1, Pbk, Akt2, Keap1, 106821731, Epo, Adm, Epor
